Organism: Homo sapiens

Regulation collected from pathway and interaction resources:
1. Signalling regulators without a cited paper, each activates [this gene product]: EIF5B, EIF6 [Wang]
2. Binding partners, no direction known: RPL26 [HINT, Wang; PMID 23636399]; RPL34 [HINT, Wang; PMID 25957688, 31160784, 37410842]; RPL35 [HINT, Wang; PMID 23636399, 25901680, 25957688, 27665925, 29143818, 31080011, 31160784, 32268098, 32601485, 32669547, 32680882, 32687489, 33009412, 33479117, 35674491, 36259929, 36909531, 37020024, 37410842, 37491604, 37992713, 38227611, 38383785]; RPL39 [HINT, Wang; PMID 23636399, 25901680, 25957688, 27665925, 29143818, 31080011, 31160784, 32268098, 32601485, 32669547, 32680882, 32687489, 33009412, 33479117, 35674491, 36259929, 36909531, 37020024, 37410842, 37491604, 37992713, 38227611, 38383785]; RPL4 [HINT, Wang; PMID 23636399, 25901680, 25957688, 27665925, 29143818, 31080011, 31160784, 32268098, 32601485, 32669547, 32680882, 32687489, 33009412, 33479117, 35674491, 36259929, 36909531, 37020024, 37410842, 37491604, 37992713, 38227611, 38383785]

Intercellular roles and location: intracellular

Target: RPL37
Identifier: P61927
Protein name: Large ribosomal subunit protein eL37